undecaprenyl phosphate N,N'-diacetylbacillosamine 1-phosphate transferase
KEGG ortholog K15915
Symbol: pglC
EC: 2.7.8.36

Reactions catalysed:
  UDP-N,N'-diacetylbacillosamine + tritrans,heptacis-Undecaprenyl phosphate <=> UMP + N,N'-Diacetyl-alpha-D-bacillosaminyldiphospho-tritrans,heptacis-undecaprenol (R10184)

Functional classification:
  KEGG Orthology (KO) > Not Included in Pathway or Brite > Unclassified: metabolism > Enzymes with EC numbers
  Enzymes > 2. Transferases > 2.7  Transferring phosphorus-containing groups > 2.7.8  Transferases for other substituted phosphate groups > 2.7.8.36  undecaprenyl phosphate N,N'-diacetylbacillosamine 1-phosphate transferase

Cross-references:
  COG: COG2148

References:
  Olivier NB et al. In vitro biosynthesis of UDP-N,N'-diacetylbacillosamine by enzymes of the Campylobacter jejuni general protein glycosylation system. Biochemistry 45:13659-69 (2006) doi:10.1021/bi061456h
  Morrison JP et al. Development of a multicomponent kinetic assay of the early enzymes in the Campylobacter jejuni N-linked glycosylation pathway. Bioorg Med Chem 18:8167-71 (2010) doi:10.1016/j.bmc.2010.10.020
